One subsystem of yeast-GEM, a genome-scale metabolic model of Saccharomyces cerevisiae S288C, version 9.1.1: 1 reaction and 1 gene.

reaction | equation | compartment | EC | gene rule | PMID
ATP:L-threonyl,bicarbonate adenylyltransferase | ATP + bicarbonate + L-threonine => diphosphate + H2O + L-Threonylcarbamoyladenylate | cytoplasm | 2.7.7.87 | SUA5 | -

Subsystem: Threonylcarbamoyladenosine metabolism